(R)-3,3-dimethylmalate:NAD+ oxidoreductase (decarboxylating)
KEGG reaction R01211

[Equation]
(R)-3,3-Dimethylmalate + NAD+ <=> 3-Methyl-2-oxobutanoic acid + CO2 + NADH + H+

[Compounds]
  NAD+ (C00003, C21H28N7O14P2)
  NADH (C00004, C21H29N7O14P2)
  CO2 (C00011, CO2)
  H+ (C00080, H)
  3-Methyl-2-oxobutanoic acid (C00141, C5H8O3)
  (R)-3,3-Dimethylmalate (C01088, C6H10O5)

[Substrate-product pairs]
  NAD+ / NADH (RC00001)
  3-Methyl-2-oxobutanoic acid / (R)-3,3-Dimethylmalate (RC00469)

[Pathways]
  Pantothenate and CoA biosynthesis (map00770)

[Enzymes]
  dimethylmalate dehydrogenase (EC 1.1.1.84)

[Cross-references]
  RHEA: 13324
